Text mining of the figure suggests these Homo sapiens genes: FLT1, KLF6, SOCS3, JUNB, ZFP36, HSPA1A, FOS, PPP1R15A, JUN, EIF2AK3, ATF3, PLAUR, ITGB3, GATA2, DDIT3

Caption: Highly connected networks built using reperfusion-upregulated mRNAs coding for proteins known to interact with human proteins. (a) Protein-Protein Interaction Network (PPIN) generated using the intersection of mRNAs sets unidirectionally overexpressed after reperfusion in Kidney 1 and Kidney 2. (b) PPIN generated using set of mRNAs detected to be overexpressed after comparing combined amounts of reads from both kidneys before and after reperfusion. Network was generated by Pathway Studio Network Building. Each node represents a protein. Network hubs are highlighted in blue (Jun/Fos/ATF hub) or green (HSP1A/ HSPA5 hub). In , stars indicate the targets of transcription factors overexpressed in reperfusion. In , protein ITGB3 is highlighted in yellow as the only entity added to the network as a result of read combining.
Paper: Reperfusion Activates AP-1 and Heat Shock Response in Donor Kidney Parenchyma after Warm Ischemia. Alexandr Reznik, et al. Biomed Res Int. 2018;2018:5717913. PMC6116402, F2
Pathway figure: Highly connected networks built using reperfusion-upregulated mRNAs coding for proteins known to interact with human proteins
